Decoglurant (USAN/INN)
KEGG drug D10875

[Properties]
  Formula: C21H11F6N5
  Exact mass: 447.0919
  Mol weight: 447.34

[Efficacy]
  Antidepressant

[Comment]
  Treatment of major depressive disorder

[Cross-references]
  PubChem: 319902675
